KLF10 (Homo sapiens): relations recorded in Comparative Toxicogenomics Database
This database curates links between chemicals and genes. Its gene-to-gene pairs are inferred by rule, often only because both genes are linked to the same chemical, so the cited papers may not show a direct effect.

KLF10 has its expression controlled by AGT; PPARA [PMID 19710929]; TGFB1 [PMID 30165855].
KLF10 is affected by (-)-epigallocatechin 3-gallate [PMID 22079256]; 15-acetyldeoxynivalenol [PMID 23792671]; 17beta-estradiol [PMID 11179685, 14699072, 15598610, 30165855, 31614463, 32145629 and 1 more]; 2,2',4,4',5,5'-hexachlorobiphenyl [PMID 20638727]; 2,3,7,8-tetrachlorodibenzodioxine [PMID 11179685]; 2-palmitoylglycerol [PMID 37199045]; 3,3'-diindolylmethane [PMID 11179685]; 4-(ethoxymethylene)-2-phenyloxazol-5-one [PMID 23999411]; Cinobufagin [PMID 35447139]; Copper [PMID 24690739]; Delta(9)-tetrahydrocannabinol [PMID 29408467, 29691375]; FR900359 [PMID 37730182]; Glucose [PMID 19225232]; N(alpha)-methyl-L-tryptophan [PMID 31054353]; Silver [PMID 26014281]; Zinc deficiency [PMID 18593933]; acrylamide [PMID 30807115, 32763439]; afimoxifene [PMID 21233418]; all-trans-retinoic acid [PMID 15498508, 23724009, 33167477]; amiodarone [PMID 19774075]; atrazine [PMID 22378314]; avobenzone [PMID 31016361]; benzo[a]pyrene [PMID 27901495]; bexarotene [PMID 17178900]; carbamazepine [PMID 25979313].
KLF10 is affected by chromium atom [PMID 17547211]; cisplatin [PMID 21151649, 27392435, 27594783]; copper(II) sulfate [PMID 19549813]; crocidolite asbestos [PMID 18687144]; curcumin [PMID 17999991]; cyclosporin A [PMID 25562108]; dicrotophos [PMID 28302478]; disulfiram [PMID 24690739]; diuron [PMID 35967413]; doxazosin [PMID 12771931]; doxorubicin [PMID 29803840]; estrogen [PMID 21233418]; ethyl methanesulfonate [PMID 23649840]; fenofibrate [PMID 25572481]; formaldehyde [PMID 23649840]; hydrogen peroxide [PMID 18951874, 20044591, 23410634]; iron dichloride [PMID 35984750]; leflunomide [PMID 28988120]; menadione [PMID 20044591, 23410634]; methyl methanesulfonate [PMID 23649840]; methylisothiazolinone [PMID 31629900]; nickel dichloride [PMID 17547211]; perfluorononanoic acid [PMID 32588087]; phenol [PMID 17547211]; pirinixic acid [PMID 19710929].
KLF10 is affected by potassium chromate [PMID 22079256]; potassium dichromate [PMID 17547211]; progesterone [PMID 18037150, 20726854]; raloxifene hydrochloride [PMID 14699072]; rotenone [PMID 29955902]; silicon dioxide [PMID 25351596]; simvastatin [PMID 19225232]; sodium arsenite [PMID 25270620, 29301061]; sulforaphane [PMID 26833863]; sunitinib [PMID 31533062]; tamibarotene [PMID 15498508]; tert-butyl hydroperoxide [PMID 23410634]; tunicamycin [PMID 22378314]; urethane [PMID 28818685]; valproic acid [PMID 15901671, 23179753, 24935251, 27188386]; valsartan [PMID 19225232].